Class: enzyme

Ligands:
1. LK-980 (inhibitor, inhibition; human; PMID 20952551)

Target: sterol-C5-desaturase
Family: Cholesterol biosynthesis pathway
Genes: human SC5D; mouse Sc5d; rat Sc5d